Slc1a2 (solute carrier family 1 member 2)
Rattus norvegicus, PhosphoSitePlus regulatory sites

Protein type: Membrane protein, integral; Membrane protein, multi-pass; Transporter; Transporter, SLC family
UniProt: P31596

Modified sites with a known effect (11):
- S113 phosphorylation: SGLDAKAsGRLGTRA | domain SDF | function: activity, induced | PMID 7903307
- Y403 phosphorylation: NMDGTALyEAVAAIF | domain SDF | function: activity, induced | note: Y403H mutant sensitive to volatile anesthetics | PMID 12384259
- S486 phosphorylation: SVNVVGDsFGAGIVY | domain SDF | function: intracellular localization | PMID 12324450
- K497 ubiquitylation: GIVYHLSkSELDTID | function: receptor internalization, induced; protein degradation | PMID 18805448
- K517 ubiquitylation: HEDIEMTkTQSVYDD | function: receptor internalization, induced; protein degradation | PMID 18805448
- K526 ubiquitylation: QSVYDDTkNHRESNS | function: receptor internalization, induced; protein degradation | PMID 18805448
- K550 ubiquitylation: SVVIDECkVTLAANG | function: receptor internalization, induced; protein degradation | PMID 18805448
- K558 ubiquitylation: VTLAANGkSADCSVE | function: receptor internalization, induced; protein degradation | PMID 18805448
- S563 phosphorylation: NGKSADCsVEEEPWK | function: intracellular localization; activity, inhibited | PMID 34516830
- K570 ubiquitylation: SVEEEPWkREK____ | function: receptor internalization, induced; protein degradation | PMID 18805448
- K573 ubiquitylation: EEPWKREk_______ | function: receptor internalization, induced; protein degradation | PMID 18805448
